Kinetic measurements of one enzymatic reaction
Streptococcus pyogenes: streptopain (EC 3.4.22.10), speB (P0C0J0). Source: Substrate specificity of the streptococcal cysteine protease (PMID 11553627).
  forward direction
  values for wildtype, pH 7.0: kcat/Km(2-Aminobenzoyl-AAKAG-3-nitrotyrosine) 1600 M^-1 s^-1

Reaction: 2-Aminobenzoyl-AAKAG-3-nitrotyrosine + H2O <-> 2-Aminobenzoyl-AAK + AG-3-nitrotyrosine (SABIO-RK)